Reactions and enzymes of one metabolic pathway
1. 3-oxoadipate + NADP+ = 2-maleylacetate + NADPH + H+
   enzyme: maleylacetate reductase (EC 1.3.1.32)
   note: NAD+ (see R02988); natural substrates
   ids: KEGG R02989; MetaCyc MALEYLACETATE-REDUCTASE-RXN; BRENDA BR36814
2. 3-oxoadipate + NAD+ = 2-maleylacetate + NADH + H+
   enzyme: maleylacetate reductase (EC 1.3.1.32)
   note: NADP+ (see R02989); natural substrates
   ids: KEGG R02988; MetaCyc MALEYLACETATE-REDUCTASE-RXN_WOP; BRENDA BR36814_WOP
3. resorcinol + NADPH + H+ + O2 = hydroxyquinol + NADP+ + H2O
   enzyme: resorcinol 4-hydroxylase (NADPH) (EC 1.14.13.219)
   note: natural substrates
   ids: KEGG R05249; MetaCyc RXN-17557; BRENDA BR51694
4. hydroxyquinol + O2 = maleylacetate
   enzyme: catechol 1,2-dioxygenase (EC 1.13.11.1); hydroxyquinol 1,2-dioxygenase (EC 1.13.11.37); hydroquinone 1,2-dioxygenase (EC 1.13.11.66)
   note: multi-step reaction (see R04061+R03892); natural substrates, multi-step reaction
   ids: KEGG R03891; MetaCyc RXN-10137; SABIO-RK 3637; BRENDA BR40473
Gene names in square brackets are Swiss-Prot proteins with that EC number.

Pathway: resorcinol degradation (MetaCyc pathway; reactions matched in BKMS-react)